Organism: Homo sapiens

Complexes listed under this subunit:
1. [this subunit] x2 [PDB; PDB:7oex, PDB:9fcr, PDB:2qs9]

Subunit: RBBP9